Organism: Bos taurus
Type: enzyme
EC: 3.4.19.-
General function: Involved in metallopeptidase activity
Specific function: Metalloprotease that specifically cleaves 'Lys-63'-linked polyubiquitin chains. Does not have activity toward 'Lys-48'-linked polyubiquitin chains. Component of the BRCA1-A complex, a complex that specifically recognizes 'Lys-63'-linked ubiquitinated histones H2A and H2AX at DNA lesions sites, leading to target the BRCA1-BARD1 heterodimer to sites of DNA damage at double-strand breaks (DSBs). In the BRCA1-A complex, it specifically removes 'Lys-63'-linked ubiquitin on histones H2A and H2AX, antagonizing the RNF8-dependent ubiquitination at double-strand breaks (DSBs). Catalytic subunit of the BRISC complex, a multiprotein complex that specifically cleaves 'Lys-63'-linked ubiquitin in various substrates. Mediates the specific 'Lys-63'-specific deubiquitination associated with the COP9 signalosome complex (CSN), via the interaction of the BRISC complex with the CSN complex. The BRISC complex is required for normal mitotic spindle assembly and microtubule attachment to kinetochores via its role in deubiquitinating NUMA1. Plays a role in interferon signaling via its role in the deubiquitination of the interferon receptor IFNAR1; deubiquitination increases IFNAR1 activity by enhancing its stability and cell surface expression. Down-regulates the response to bacterial lipopolysaccharide (LPS) via its role in IFNAR1 deubiquitination.

Associated metabolites
Zinc

Protein: Lys-63-specific deubiquitinase BRCC36 (gene BRCC3, UniProt A5PJP6, BMDBP01040)